MNXR132265: subtilisin

Reaction: Benzyloxycarbonyl-Ala-Ala-Phe + 4-nitroaniline = Benzyloxycarbonyl-Ala-Ala-Phe-p-nitroanilide + H2O
Not balanced or not checked.
EC numbers: 3.4.21.62 (subtilisin)

The same reaction in each source database:
- SABIO-RK 13714: H2O + Benzyloxycarbonyl-Ala-Ala-Phe-p-nitroanilide = 4-Nitroaniline + Benzyloxycarbonyl-Ala-Ala-Phe
